Organism: Homo sapiens
Category: Drug Action

Summary:
FF

Proteins:
5'-nucleotidase (NT5E, P21589)

Compounds and other labels in the diagram:
 D-phenylalanine; DNA-directed RNA polymerase omega protein

Pathway: chebulagic acid Metabolism 1550463482 1581839430 (PW123808)